(4E,8E)-10-(4-hydroxy-6-methoxy-7-methyl-3-oxo-1,3-dihydro-2-benzofuran-5-yl)-(3R)-hydroxy-4,8-dimethyldeca-4,8-dienoyl-CoA + NAD(+) = (4E,8E)-10-(4-hydroxy-6-methoxy-7-methyl-3-oxo-1,3-dihydro-2-benzofuran-5-yl)-3-oxo-4,8-dimethyldeca-4,8-dienoyl-CoA + NADH + H(+)
Rhea reaction RHEA:67220

Left side:
- (4E,8E)-10-(4-hydroxy-6-methoxy-7-methyl-3-oxo-1,3-dihydro-2-benzofuran-5-yl)-(3R)-hydroxy-4,8-dimethyldeca-4,8-dienoyl-CoA [4-(3R-hydroxyfarnesoyl-CoA)-5-O-methyl-3-hydroxy-6-methyl-phthalide(4−)]: CHEBI:167863; formula C43H58N7O22P3S, charge -4; SMILES COc1c(C)c2c(c(O)c1C/C=C(\C)CC/C=C(\C)[C@H](O)CC(=O)SCCNC(=O)CCNC(=O)[C@H](O)C(C)(C)COP(=O)([O-])OP(=O)([O-])OC[C@H]1O[C@@H](n3cnc4c(N)ncnc43)[C@H](O)[C@@H]1OP(=O)([O-])[O-])C(=O)OC2
- NAD(+) [NAD(1−)]: CHEBI:57540; formula C21H26N7O14P2, charge -1; SMILES NC(=O)c1ccc[n+]([C@@H]2O[C@H](COP(=O)([O-])OP(=O)([O-])OC[C@H]3O[C@@H](n4cnc5c(N)ncnc54)[C@H](O)[C@@H]3O)[C@@H](O)[C@H]2O)c1
Right side:
- (4E,8E)-10-(4-hydroxy-6-methoxy-7-methyl-3-oxo-1,3-dihydro-2-benzofuran-5-yl)-3-oxo-4,8-dimethyldeca-4,8-dienoyl-CoA [4-(3-oxofarnesoyl-CoA)-5-O-methyl-3-hydroxy-6-methyl-phthalide(4−)]: CHEBI:167864; formula C43H56N7O22P3S, charge -4; SMILES COc1c(C)c2c(c(O)c1C/C=C(\C)CC/C=C(\C)C(=O)CC(=O)SCCNC(=O)CCNC(=O)[C@H](O)C(C)(C)COP(=O)([O-])OP(=O)([O-])OC[C@H]1O[C@@H](n3cnc4c(N)ncnc43)[C@H](O)[C@@H]1OP(=O)([O-])[O-])C(=O)OC2
- NADH [NADH(2−)]: CHEBI:57945; formula C21H27N7O14P2, charge -2; SMILES NC(=O)C1=CN([C@@H]2O[C@H](COP(=O)([O-])OP(=O)([O-])OC[C@H]3O[C@@H](n4cnc5c(N)ncnc54)[C@H](O)[C@@H]3O)[C@@H](O)[C@H]2O)C=CC1
- H(+) [hydron]: CHEBI:15378; formula H, charge 1; SMILES [H+]
Reaction SMILES (left to right): COC1=C(C/C=C(\C)CC/C=C(\C)[C@H](O)CC(=O)SCCNC(=O)CCNC(=O)[C@H](O)C(C)(C)COP(=O)([O-])OP(=O)([O-])OC[C@H]2O[C@@H](N3C=NC4=C3N=CN=C4N)[C@H](O)[C@@H]2OP(=O)([O-])[O-])C(O)=C2C(=O)OCC2=C1C.NC(=O)C1=CC=C[N+]([C@@H]2O[C@H](COP(=O)([O-])OP(=O)([O-])OC[C@H]3O[C@@H](N4C=NC5=C4N=CN=C5N)[C@H](O)[C@@H]3O)[C@@H](O)[C@H]2O)=C1>>COC1=C(C/C=C(\C)CC/C=C(\C)C(=O)CC(=O)SCCNC(=O)CCNC(=O)[C@H](O)C(C)(C)COP(=O)([O-])OP(=O)([O-])OC[C@H]2O[C@@H](N3C=NC4=C3N=CN=C4N)[C@H](O)[C@@H]2OP(=O)([O-])[O-])C(O)=C2C(=O)OCC2=C1C.NC(=O)C1=CN([C@@H]2O[C@H](COP(=O)([O-])OP(=O)([O-])OC[C@H]3O[C@@H](N4C=NC5=C4N=CN=C5N)[C@H](O)[C@@H]3O)[C@@H](O)[C@H]2O)C=CC1.[H+]
Status: approved, chemically balanced.
Gene Ontology function: GO:0106386 (3R)-3-hydroxyacyl-CoA dehydrogenase (NAD+) activity
Specific form of: a (3R)-3-hydroxyacyl-CoA + NAD(+) = a 3-oxoacyl-CoA + NADH + H(+) (RHEA:32711)

Literature: PMID:31209052
